Benzofenap
KEGG compound C18555

Properties:
- Formula: C22H20Cl2N2O3
- Exact mass: 430.0851
- Mol weight: 431.31

Classification:
- Pesticides > Pesticides > Herbicides > Pyrazole herbicides

Cross-references:
- CAS: 82692-44-2
- PubChem: 124489229
- ChEBI: 81829
